Regulon: serC regulon
Species: Jannaschia sp. CCS1
Database: RegPrecise 3
Biological process: Serine biosynthesis
Regulator family: RF00517
Regulog: serC - Rhodobacterales
Regulator type: RNA regulatory element
Size: 2 genes in 1 operons
Method: comparative genomics reconstruction; positions are relative to the first gene's start codon

Regulated operons:
Operon serC-serA
  Element: GGTGGGACACCCTTC... at -50 (score 66.7)
  serC (Jann_0260): Phosphoserine aminotransferase (EC 2.6.1.52)
  serA (Jann_0261): D-3-phosphoglycerate dehydrogenase (EC 1.1.1.95)
